Cd151 (MGI:MGI:1096360)
GO-CAM causal activity model. Organism: Mus musculus.

Annotated activities:
- Cd151 has integrin binding [sequence orthology: PMID 17716972]
- Cd151 acts causally upstream of or within cell migration [mutant phenotype: PMID 15199151]
- Cd151 acts causally upstream of or within wound healing, spreading of cells [sequence orthology: PMID 17716972]
- Cd151 acts causally upstream of or within positive regulation of cell migration [sequence orthology: PMID 17716972]
- Cd151 acts causally upstream of or within T cell proliferation [mutant phenotype: PMID 15199151]
- Cd151 acts causally upstream of or within positive regulation of endocytosis [sequence orthology: PMID 17716972]
Other statements:
- Cd151 (located in cell surface) [sequence orthology: PMID 17716972]